Organism: Homo sapiens
Location: Mitochondrion inner membrane; Multi-pass membrane protein
General function: Involved in transporter activity
Specific function: Catalyzes the calcium-dependent exchange of cytoplasmic glutamate with mitochondrial aspartate across the mitochondrial inner membrane. May have a function in the urea cycle.
Domains: Mito_carr (PF00153)

Pathways
Argininemia (SMP00357); Argininosuccinic Aciduria (SMP00003); Carbamoyl Phosphate Synthetase Deficiency (SMP00002); Citrullinemia Type I (SMP00001); Malate-Aspartate Shuttle (SMP00129); Ornithine Transcarbamylase Deficiency (OTC Deficiency) (SMP00205); Urea Cycle (SMP00059)

Associated metabolites
Calcium; L-Aspartic acid (PMID 17151801, 17213189, 17497669, 17237342)

Gene Ontology
Biological process: gluconeogenesis; response to calcium ion; small molecule metabolic process; malate-aspartate shuttle
Cellular component: mitochondrial inner membrane; integral to membrane
Component: cell part; mitochondrial inner membrane; organelle inner membrane; organelle membrane; membrane
Function: ion binding; calcium ion binding; transporter activity; binding; metal ion binding; cation binding
Molecular function: calcium ion binding; L-glutamate transmembrane transporter activity; L-aspartate transmembrane transporter activity
Process: transmembrane transport; transport; establishment of localization

References
PMID 15815621, PMID 15489334, PMID 10369257, PMID 11566871, PMID 9722566, PMID 19641205

Protein: Calcium-binding mitochondrial carrier protein Aralar1 (gene SLC25A12, UniProt O75746, HMDBP03143, locus 2q24); also called Mitochondrial aspartate glutamate carrier 1, Solute carrier family 25 member 12